# Purine regulon

Organism: Lactobacillus johnsonii NCC 533
Source: RegPrecise 3
Regulator type: RNA regulatory element
Size: 3 genes in 2 operons
Method: comparative genomics reconstruction; positions are relative to the first gene's start codon

Regulated operons:
- xpt-pbuX. Element: TACACTCTAGATATC... at -170 (score 50.2). Genes: xpt (LJ0227): Xanthine phosphoribosyltransferase (EC 2.4.2.22); pbuX (LJ0226): Xanthine/uracil permease.
- pbuO. Element: TACTTAACAATCAAG... at -178 (score 57.5). Genes: pbuO (LJ1830): Xanthine/uracil/thiamine/ascorbate permease family protein.

Biological process: Purine metabolism
Effector: Adenine; Guanine
Regulator family: RF00167
Regulog: Purine - Lactobacillaceae
